ttc30a, ift172, ift80 involved in cilium assembly, kidney and skeletal development in X. tropicalis
Organism: Xenopus tropicalis
Type: Gene Ontology causal activity model
Gene products: ift172, ift70a, ift80

Activities:
1. activity of ift70a [PMID 34548398]
   is causally upstream of or within cilium assembly [PMID 34548398]
2. activity of ift172 [PMID 34548398]
   is causally upstream of or within cilium assembly [PMID 34548398]
3. activity of ift80 [PMID 34548398]
   is causally upstream of or within cilium assembly [PMID 34548398]
4. activity of ift172 [PMID 34548398]
   is causally upstream of or within kidney development [PMID 34548398]
5. activity of ift80 [PMID 34548398]
   is causally upstream of or within kidney development [PMID 34548398]
6. activity of ift70a [PMID 34548398]
   is causally upstream of or within kidney development [PMID 34548398]
7. activity of ift172 [PMID 34548398]
   is causally upstream of or within skeletal system development [PMID 34548398]
8. activity of ift80 [PMID 34548398]
   is causally upstream of or within skeletal system development [PMID 34548398]
9. activity of ift70a [PMID 34548398]
   is causally upstream of or within skeletal system development [PMID 34548398]